GTP-14564
Type: synthetic organic

Targets:
- colony stimulating factor 1 receptor [CSF1R] (inhibitor, inhibition; pIC50 6.5; human; PMID 12815052)
- fms related receptor tyrosine kinase 3 [FLT3] (inhibitor, inhibition; pIC50 6.5; human; PMID 12815052)
- KIT proto-oncogene, receptor tyrosine kinase [KIT] (inhibitor, inhibition; pIC50 6.5; human; PMID 12815052)
- platelet derived growth factor receptor beta [PDGFRB] (inhibitor, inhibition; pIC50 6.0; human; PMID 12815052)